Category: M19 metallopeptidases
Organism: Homo sapiens
Source: HGNC, mainclass

Members (3):
DPEP1, DPEP2, DPEP3